LacR regulon
Streptococcus pneumoniae TIGR4, RegPrecise 3

Biological process: Lactose utilization; Galactose utilization
Effector: D-galactose-6-phosphate
Regulator family: DeoR
Regulator locus tag: SP_1182
Regulog: LacR - Streptococcaceae
Regulator type: Transcription factor
Regulation mode: repressor
Size: 5 genes in 2 operons
Method: comparative genomics reconstruction; positions are relative to the first gene's start codon

Regulated operons:
Operon lacA-lacB-lacC-lacD
  Site: AAATAACAA-(1)-AACAAACAA at -143 (score 8.8)
  lacA (SP_1193): Galactose-6-phosphate isomerase, LacA subunit (EC 5.3.1.26)
  lacB (SP_1192): Galactose-6-phosphate isomerase, LacB subunit (EC 5.3.1.26)
  lacC (SP_1191): Tagatose-6-phosphate kinase (EC 2.7.1.144)
  lacD (SP_1190): Tagatose 1,6-diphosphate aldolase (EC 4.1.2.40)
Operon lacR
  Sites: ATTTTTGTT-(1)-TTGTTTTAT at -88 (score -0.6); TTGTTTTAT-(1)-TTGTTGTTT at -78 (score -1.4)
  lacR (SP_1182): Lactose utilization transcriptional regulator LacR, DeoR family
